Caption: The regulation of the mevalonate (MVA) pathway and its role in promoting tumorigenesis. Tumor cells generate ATP through aerobic glycolysis and glutaminolysis, with lactate as a by-product. The extracellular accumulation of lactate contributes to an acidic and hypoxic tumor microenvironment. Mutant p53 interacts with SREBP-2 in the nucleus and dramatically increases MVA pathway enzyme transcription. The MVA route generates cholesterol, dolichols, ubiquinone and isoprenoids. Isoprenoids, particularly RhoA, inhibit the Hippo pathway, which prevents phosphorylation of YAP/TAZ. This enables YAP/TAZ to translocate to the nucleus and transcribe oncogenic target genes. Statin drugs competitively inhibit HMG-CoA reductase, the rate-limiting enzyme, of the MVA pathway.
Paper: Mutant p53, the Mevalonate Pathway and the Tumor Microenvironment Regulate Tumor Response to Statin Therapy. Madison Pereira, et al. Cancers (Basel). 2022 Jul;14(14):3500. PMC9323637, F2
Pathway figure: Mutant p53, the Mevalonate Pathway and the Tumor Microenvironment Regulate Tumor Response to Statin Therapy
